EC 3.1.3.57: inositol-1,4-bisphosphate 1-phosphatase

Reaction catalysed:
- 1D-myo-inositol 1,4-bisphosphate + H2O = 1D-myo-inositol 4-phosphate + phosphate
Other names: inositol polyphosphate 1-phosphatase
Comments:
- Acts on inositol 1,4-bisphosphate and inositol 1,3,4-trisphosphate (forming inositol 3,4-bisphosphate) with similar Vmax for both substrates, but with a 5 times higher affinity for the bisphosphate.
- Does not act on inositol 1-phosphate, inositol 1,4,5-trisphosphate or inositol 1,3,4,5-tetrakisphosphate.
Class: Hydrolases (EC 3.-.-.-) > Acting on ester bonds (EC 3.1.-.-) > Phosphoric monoester hydrolases (EC 3.1.3.-)
Rhea reactions: 1D-myo-inositol 1,4-bisphosphate + H2O = 1D-myo-inositol 4-phosphate + phosphate (RHEA:15553)
Cofactors recorded on its proteins: Mg(2+) (16)
Pathways recorded on its proteins:
- Signal transduction; phosphatidylinositol signaling pathway (7)

Swiss-Prot proteins (16 in 8 organisms):
- Arabidopsis thaliana (Mouse-ear cress): SAL1 (Q42546), SAL2 (O49623), SAL3 (Q8GY63), SAL4 (Q84VY5)
- Bos taurus (Bovine): BPNT1 (Q3ZCK3), INPP1 (P21327)
- Dictyostelium discoideum (Social amoeba): bpnt1 (Q869K3), DDB_G0268652 (Q55F34)
- Entamoeba histolytica (strain ATCC 30459 / HM-1:IMSS / ABRM): EHI_193350 (C4M4T9), EHI_179820 (C4M633)
- Homo sapiens (Human): BPNT1 (O95861), INPP1 (P49441)
- Mus musculus (Mouse): Bpnt1 (Q9Z0S1), Inpp1 (P49442)
- Rattus norvegicus (Rat): Bpnt1 (Q9Z1N4)
- Schizosaccharomyces pombe (strain 972 / ATCC 24843) (Fission yeast): tol1 (O94505)
